Relations of Homo sapiens ACADVL in PhosphoSitePlus, through Pathway Commons

ACADVL has its phosphorylation controlled by PRKACA [PMID 19889959].